The pathway for synthesis of Myxoxanthophyll (myxol-2' fucoside), a glycosylated carotenoid found uniquely in members of the phylum Cyanobacteria.

The glycosylated carotenoids of cyanobacteria are unique in that glycosylation characteristically occurs on the C-2'-hydroxyl group rather than that at the C-1' position of the {psi} end of myxol (3',4'-didehydro-1',2'-dihydro-β,{psi}-carotene-3,1',2'-triol) or oscillol (3,4,3',4'-tetradehydro-1,2,1',2'-{psi},{psi}-carotene-1,2,1',2'-tetrol) to form myxoxanthophyll or oscillaxanthin, respectively.

Myxoxanthophyll is synthesized from lycopene, the acyclic precursor of all carotenoids in cyanobacteria.

The first committed step in myxol-2' fucoside synthesis is the hydroxylation of the tertiary carbon of a {psi} end of lycopene or {gamma}-carotene by CruF. This hydroxylation reaction would sequester the intermediate product from the pool of substrate molecules available to the CruA and CruP lycopene cyclases. The formation of the β-ionone ring by lycopene cyclase either before or after hydroxylation would lead to 1'-hydroxy-{gamma}-carotene. This compound would next be converted into 3-dehydroxymyxol (plectaniaxanthin) by an as-yet-unidentified enzyme(s). Finally, CruG glycosylates the hydroxyl group at the 2' position to form myxoxanthophyll.

See Illustration.

CruF is the C-1'-hydroxylase
CruA is a lycopene cyclase
The well-conserved β-hydroxylase CrtR functions in the C-3 hydroxylation of myxoxanthophyll
CruG is the 2'-O-glycosyltransferase

CruF and CruG are uniquely required for mxyoxanthophyll biosynthesis.

The CruA- and CruP- type lycopene cyclase

Maresca JA, Graham JE, Wu M, Eisen JA, Bryant DA. Identification of a fourth family of lycopene cyclases in photosynthetic bacteria. Proc Natl Acad Sci U S A. 2007 Jul 10;104(28):11784-9.
Abstract
PMID: 1760690

Literature:
The biosynthetic pathway for myxol-2' fucoside (myxoxanthophyll) in the cyanobacterium Synechococcus sp. strain PCC 7002. Graham JE Journal of bacteriology 2009 May, PMID 19304845

These are the curators' notes on the SEED subsystem Myxoxanthophyll biosynthesis in Cyanobacteria.